A KEGG ortholog group

## Reactions catalysed
  Cholest-4-en-3-one + 6 Reduced ferredoxin + 6 H+ + 3 Oxygen <=> Delta4-Dafachronic acid + 6 Oxidized ferredoxin + 4 H2O (R11357)

## Pathways
  Steroid degradation (map00984)
  Microbial metabolism in diverse environments (map01120)

## Functional classification
  KEGG Orthology (KO) > Brite Hierarchies > Protein families: metabolism > Cytochrome P450
  Enzymes > 1. Oxidoreductases > 1.14  Acting on paired donors, with incorporation or reduction of molecular oxygen > 1.14.15  With reduced iron-sulfur protein as one donor, and incorporation of one atom of oxygen into the other donor > 1.14.15.29  this ortholog [(25S)-3-oxocholest-4-en-26-oate forming]
  Cytochrome P450 > Cytochrome P450, bacteria type > CYP125 family

Name of this ortholog: cholest-4-en-3-one 26-monooxygenase
KEGG ortholog K15981
Symbol: CYP125A
EC: 1.14.15.29

## Genes in model organisms
  Mycobacterium tuberculosis H37Rv: cyp125

## Cross-references
  COG: COG2124

## References
  Capyk JK et al. Mycobacterial cytochrome p450 125 (cyp125) catalyzes the terminal hydroxylation of c27 steroids. J Biol Chem 284:35534-42 (2009) doi:10.1074/jbc.M109.072132
  Rosloniec KZ et al. Cytochrome P450 125 (CYP125) catalyses C26-hydroxylation to initiate sterol side-chain degradation in Rhodococcus jostii RHA1. Mol Microbiol 74:1031-43 (2009) doi:10.1111/j.1365-2958.2009.06915.x
